# Esr1
Organism: Mus musculus
Protein name: Estrogen receptor

Ligands in cell-cell communication lists:
Il25 (Interleukin-25): listed by NicheNet v1, Yuzwa 2016; predicted
2-Hydroxyestradiol: listed by MEBOCOST; metabolite nuclear receptor; PMID 27312859
25-Hydroxycholesterol: listed by MEBOCOST; metabolite nuclear receptor; PMID 21304949
27-Hydroxycholesterol: listed by MEBOCOST; metabolite nuclear receptor; PMID 33408073
Bdnf (Neurotrophic factor BDNF precursor form): listed by NicheNet v1; predicted
Celsr1 (Cadherin EGF LAG seven-pass G-type receptor 1): listed by NicheNet v1; predicted
Clcf1 (Cardiotrophin-like cytokine factor 1): listed by Yuzwa 2016
Cxcl12 (Stromal cell-derived factor 1): listed by NicheNet v1; predicted
DHEA (made or released through Ubash3b): listed by CellChatDB v2; DHEA signalling; non-protein signaling
Dehydroepiandrosterone: listed by MEBOCOST; metabolite nuclear receptor
Dscam (Cell adhesion molecule DSCAM): listed by NicheNet v1; predicted
Dsg1a (Desmoglein-1-alpha): listed by NicheNet v1; predicted
E2 (made or released through Cyp19a1): listed by CellChatDB v2; Estradiol signalling; non-protein signaling
E2 (made or released through Hsd17b1): listed by CellChatDB v2; Estradiol signalling; non-protein signaling
Estradiol: listed by MEBOCOST; metabolite nuclear receptor; PMID 28490809, 9925803
Estriol: listed by MEBOCOST; metabolite nuclear receptor; PMID 27471150
Estrone: listed by MEBOCOST; metabolite nuclear receptor; PMID 9228655
Igf1 (Insulin-like growth factor 1): listed by NicheNet v1; predicted
Lipoxin A4: listed by MEBOCOST; metabolite nuclear receptor; PMID 24587003
Nppa (Natriuretic peptides A): listed by NicheNet v1; predicted
Rac3 (Ras-related C3 botulinum toxin substrate 3): listed by Ding 2016
Tff1 (Trefoil factor 1): listed by NicheNet v1; predicted